MNXR112360: 1-carboxyvinyl carboxyphosphonate phosphorylmutase

Reaction: 3 H(+) (MNXM1) + 1-carboxyvinyl carboxyphosphonate (MNXM2588) = Carboxyphosphonopyruvate (MNXM5657)
Mass and charge balanced.
Compounds:
- H(+) (MNXM1; mnx:PROTON), H, charge 1, SMILES [H+]
- 1-carboxyvinyl carboxyphosphonate (MNXM2588; chebi:57999), C4H2O7P, charge -3, SMILES C=C(OP(=O)([O-])C(=O)[O-])C(=O)[O-]
- Carboxyphosphonopyruvate (MNXM5657; chebi:81402), C4H5O7P, charge 0, SMILES O=C(O)C(=O)CP(=O)(O)C(=O)O
EC numbers: 2.7.8.23 (carboxyvinyl-carboxyphosphonate phosphorylmutase)

The same reaction in each source database:
- KEGG R08868 (1-carboxyvinyl carboxyphosphonate phosphorylmutase): 1-Carboxyvinyl carboxyphosphonate <=> Carboxyphosphonopyruvate
- MetaCyc RXN-10827: 1-carboxyvinyl carboxyphosphonate => carboxyphosphinopyruvate
- ModelSEED rxn14060 (1-carboxyvinyl carboxyphosphonate phosphorylmutase; R08868; carboxyvinyl-carboxyphosphonate phosphorylmutase): Carboxyphosphonoenolpyruvate = Carboxyphosphonopyruvate
